Role of GPx-1 in modulating apoptosis
Glutathione Peroxidase-1 in Health and Disease: From Molecular Mechanisms to Therapeutic Opportunities. Edith Lubos, et al. Antioxid Redox Signal. 2011 Oct 1;15(7):1957-1997. PMC3159114, FIG. 10

Role of GPx-1 in modulating apoptosis. The extrinsic pathway of apoptosis involves activation of caspase pathways that promote cell death. ROS activates both survival and apoptotic pathways. GPx-1 by modulating cellular hydrogen peroxide can inhibit both pro-survival and pro-apoptotic pathways. The end result (cell death or survival) may depend on the extent and levels of ROS generated. Interestingly, excess ROS as found in GPx-1 deficiency may alter nuclear factor κB (NFκB) signaling to promote pro-apoptotic responses. Normally, NFκB activation results in the upregulation of IAPs and other antiapoptotic genes. Similarly, extracellular signal-related kinase (ERK) and Akt activation can promote IAP or FLICE-inhibitory protein (FLIP) expression to inhibit caspase cascades. c-Jun-amino terminal (stress-activated) kinase (JNK) activation, which can be attenuated by NFκB, augments apoptotic pathways by further stimulating ROS production. GPx-1 overexpression has been shown to specifically suppress the activation of Akt and NFκB pathways. GPx-1 specifically blocks NFκB activation by preventing the degradation of the NFκB inhibitor inhibitor of κB. The intrinsic pathway of apoptosis involves the release of apoptogens like apoptosis-inducing factor (AIF) or cytochrome c from mitochondria. These pathways may be activated by ROS (including hydrogen and lipid hydroperoxides) and caspase cascades that promote Bid (Bcl-2 interacting domain) cleavage. GPx-1 has been shown to attenuate AIF release and enhance the expression of Bcl-2, an antiapoptotic factor.

Automatic matches of the figure's words to Homo sapiens gene names (unchecked): FAS, BID, GPX1, BAX
